Reaction: H2O + 3'-Phosphoadenylyl sulfate <-> Phosphate + Adenylylsulfate (SABIO-RK)
Pathways: Metabolic pathways; Microbial metabolism in diverse environments; Sulfur metabolism
KEGG Reaction: R00508
MetaNetX Reaction: MNXR96322
MetaCyc Reaction: R163-RXN

Rattus norvegicus: 3'(2'),5'-bisphosphate nucleotidase (EC 3.1.3.7), Bpnt1 (Q9Z1N4). Source: A novel mammalian lithium-sensitive enzyme with a dual enzymatic activity, 3'-phosphoadenosine 5'-phosphate phosphatase and inositol-polyphosphate 1-phosphatase (PMID 10347153).
  H2O + 3'-Phosphoadenylyl sulfate => Adenylylsulfate + Phosphate; cofactor Mg2+; recombinant; pH 8, 30 °C; concentration(Mg2+) 0.001 M, Km(3'-Phosphoadenylyl sulfate) 1.2e-06 ± 3e-07 M, Vmax 6.667e-06 mol s^-1 g^-1, concentration(3'-Phosphoadenylyl sulfate) 5.5e-08 to 5e-07 M